Data on one enzyme class from the literature (BRENDA) (part 6 of 6)

Krajewska, J.; Arent, Z.; Zolkiewski, M.; K?dzierska-Mieszkowska, S. Isolation and identification of putative protein substrates of the AAA+ molecular chaperone ClpB from the pathogenic spirochaete Leptospira interrogans (2018), Int. J. Mol. Sci., 19, E1234 .
Organisms: Leptospira interrogans, Leptospira interrogans B42
Natural substrates and products: ATP + H2O -> ADP + phosphate [Leptospira interrogans, Leptospira interrogans B42]
Function: physiological function (the enzyme reactivates aggregated proteins in cooperation with the DnaK chaperone system and promotes survival of bacteria under stress conditions. The enzyme can support the virulence of Leptospira interrogans by protecting the conformational integrity and catalytic activity of multiple metabolic enzymes, thus maintaining energy homeostasis in pathogen cells) [Leptospira interrogans]
Subunits: x * 100000, His6-tagged enzymeSDS-PAGE [Leptospira interrogans]; x * 98500, His6-tagged enzyme, calculated from amino acid sequence [Leptospira interrogans]
Cloning: expressed in Escherichia coli BL21(DE3) cells [Leptospira interrogans]
Purification: HisPur cobalt resin column chromatography and Superdex S200 gel filtration [Leptospira interrogans]

Yokoyama, Y.; Ohtaki, A.; Jantan, I.; Yohda, M.; Nakamoto, H. Goniothalamin enhances the ATPase activity of the molecular chaperone Hsp90 but inhibits its chaperone activity (2015), J. Biochem., 157, 161-168 .
Organisms: Schizosaccharomyces pombe, Synechococcus elongatus, Synechococcus elongatus PCC 7942
Natural substrates and products: ATP + H2O -> ADP + phosphate [Schizosaccharomyces pombe, Synechococcus elongatus, Synechococcus elongatus PCC 7942]
Activators (+): goniothalamin (enhances the ATPase activity of the molecular chaperone Hsp90 (1.56fold at 0.04 mg/ml)) [Synechococcus elongatus]; goniothalamin (enhances the ATPase activity of the molecular chaperone Hsp90 (1.76fold at 0.04 mg/ml)) [Schizosaccharomyces pombe]
Inhibitors (-): goniothalamin (inhibits the chaperone activity of the enzyme Hsp90) [Schizosaccharomyces pombe, Synechococcus elongatus]
KM: 0.43 mM for ATP (in the absence goniothalamin, at pH 8.0 and 37°C) [Synechococcus elongatus]; 0.51 mM for ATP (in the absence goniothalamin, at pH 8.0 and 37°C) [Schizosaccharomyces pombe]; 0.66 mM for ATP (in the presence of 0.04 mg/ml goniothalamin, at pH 8.0 and 37°C) [Synechococcus elongatus]; 0.73 mM for ATP (in the presence of 0.04 mg/ml goniothalamin, at pH 8.0 and 37°C) [Schizosaccharomyces pombe]
kcat: 0.0195 s-1 for ATP (in the absence goniothalamin, at pH 8.0 and 37°C) [Schizosaccharomyces pombe]; 0.0253 s-1 for ATP (in the absence goniothalamin, at pH 8.0 and 37°C) [Synechococcus elongatus]; 0.0408 s-1 for ATP (in the presence of 0.04 mg/ml goniothalamin, at pH 8.0 and 37°C) [Synechococcus elongatus]; 0.0438 s-1 for ATP (in the presence of 0.04 mg/ml goniothalamin, at pH 8.0 and 37°C) [Schizosaccharomyces pombe]
Subunits: x * 73000, SDS-PAGE [Synechococcus elongatus]

Xu, M.; Marsh, H.; Sevier, C. A conserved cysteine within the ATPase domain of the endoplasmic reticulum chaperone BiP is necessary for a complete complement of BiP activities (2016), J. Mol. Biol., 428, 4168-4184 .
Organisms: Saccharomyces cerevisiae
Natural substrates and products: ATP + H2O -> ADP + phosphate
Localisation: endoplasmic reticulum
Variants: C63A (the ATPase activity displayed by the unmodified ATPase domain Kar2 is fully maintained when Cys63 is replaced with Ala); C63E (the mutant shows limited ATPase activity); C63F (the mutation leads to loss of ATPase activity. The mutation supports an enhanced viability during oxidative stress associated with the oxidized ATPase domain Kar2); C63H (the mutation supports an enhanced viability during oxidative stress associated with the oxidized ATPase domain Kar2); C63N (the mutant shows limited ATPase activity); C63P (the mutation supports an enhanced viability during oxidative stress associated with the oxidized ATPase domain Kar2); C63V (the ATPase activity displayed by the unmodified ATPase domain Kar2 is fully maintained when Cys63 is replaced with Val); C63W (the mutation leads to loss of ATPase activity. The mutation leads to loss of ATPase activity. The mutation supports an enhanced viability during oxidative stress associated with the oxidized ATPase domain Kar2); C63Y (the mutation leads to loss of ATPase activity. The mutation supports an enhanced viability during oxidative stress associated with the oxidized ATPase domain Kar2)
Subunits: x * 75000, SDS-PAGE

Cabrera, Y.; Dublang, L.; Fernandez-Higuero, J.; Albesa-Jove, D.; Lucas, M.; Viguera, A.; Guerin, M.; Vilar, J.; Muga, A.; Moro, F. Regulation of human Hsc70 ATPase and chaperone activities by Apg2 role of the acidic subdomain (2019), J. Mol. Biol., 431, 444-461 .
Organisms: Homo sapiens
Natural substrates and products: ATP + H2O -> ADP + phosphate
Activators (+): Apg2 (at low concentration (0.0004 mM), Agp2 stimulates the ATPase activity of the enzyme)
Inhibitors (-): Apg2 (at high concentration (0.002 mM), Agp2 inhibits the ATPase activity of the enzyme)

Dutkiewicz, R.; Nowak, M.; Craig, E.; Marszalek, J. Fe-S cluster Hsp70 chaperones the ATPase cycle and protein interactions (2017), Methods Enzymol., 595, 161-184 .
Organisms: Saccharomyces cerevisiae
Natural substrates and products: ATP + H2O -> ADP + phosphate
Substrates and products: following its assembly, the Fe-S cluster is transferred from the Isu scaffold to a recipient protein. Transfer requires the Hsp70 chaperone system consisting of Hsp70 Ssq1, J-protein cochaperone Hsc20, and nucleotide exchange factor Mge1
Localisation: mitochondrion
Subunits: x * 70000, SDS-PAGE

Schulze, A.; Beliu, G.; Helmerich, D.; Schubert, J.; Pearl, L.; Prodromou, C.; Neuweiler, H. Cooperation of local motions in the Hsp90 molecular chaperone ATPase mechanism (2016), Nat. Chem. Biol., 12, 628-635 .
Organisms: Saccharomyces cerevisiae
Natural substrates and products: ATP + H2O -> ADP + phosphate
Metals and ions: Mg2+ (10 mM used in assay conditions)
Function: metabolism (the Hsp90 chaperone is a central node of protein homeostasis activating a large number of diverse client proteins. Hsp90 functions as a molecular clamp that closes and opens in response to the binding and hydrolysis of ATP)
Variants: A107N (the mutation increases ATPase activity about 5fold compared to the wild type); F349A (inactive); T101I (the mutation substantially reduces ATPase activity)

Goloubinoff, P.; Sassi, A.S.; Fauvet, B.; Barducci, A.; De Los Rios, P. Chaperones convert the energy from ATP into the nonequilibrium stabilization of native proteins (2018), Nat. Chem. Biol., 14, 388-395 .
Organisms: Escherichia coli
Natural substrates and products: ATP + H2O -> ADP + phosphate
Function: metabolism (the enzyme requires ATP hydrolysis to favor the native folding of its substrates and, under stress, to avoid aggregation and revert misfolding)

Mercier, R.; Wolmarans, A.; Schubert, J.; Neuweiler, H.; Johnson, J.; LaPointe, P. The conserved NxNNWHW motif in Aha-type co-chaperones modulates the kinetics of Hsp90 ATPase stimulation (2019), Nat. Commun., 10, 1273 .
Organisms: Saccharomyces cerevisiae
Natural substrates and products: ATP + H2O -> ADP + phosphate
Activators (+): Aha1p (potent stimulator of the enzyme ATPase activity); Hch1p
Inhibitors (-): Sba1p; Sti1p
KM: 0.118 mM for ATP (Hsp82p, in the presence of Aha1p, at pH 7.2, temperature not specified in the publication); 0.133 mM for ATP (Hsp82p, at pH 7.2, temperature not specified in the publication); 0.466 mM for ATP (Hsp82p, in the presence of Hch1p, at pH 7.2, temperature not specified in the publication)
Variants: S25P (the mutation of Hsp82p impairs ATPase stimulation by Aha1p. The intrinsic ATPase activity of the mutant is comparable to that of wildtype enzyme)
Subunits: homodimer (2 * 90000, SDS-PAGE)
Cloning: expressed in Escherichia coli BL21(DE3) cells
Purification: HisTrap column chromatography and Superdex S200 gel filtration

Krajewska, J.; Modrak-Wojcik, A.; Arent, Z.J.; Wieckowski, D.; Zolkiewski, M.; Bzowska, A.; Kedzierska-Mieszkowska, S. Characterization of the molecular chaperone ClpB from the pathogenic spirochaete Leptospira interrogans (2017), PLoS ONE, 12, e0181118 .
Organisms: Escherichia coli, Leptospira interrogans
Natural substrates and products: ATP + H2O -> ADP + phosphate [Escherichia coli, Leptospira interrogans]
Substrates and products: ATP + H2O + aggregated fructose-1,6-bisphosphate aldolase -> ADP + phosphate + activated fructose-1,6-bisphosphate aldolase [Escherichia coli, Leptospira interrogans]; ATP + H2O + aggregated glucose-6-phosphate dehydrogenase -> ADP + phosphate + activated glucose-6-phosphate dehydrogenase [Escherichia coli, Leptospira interrogans]
Metals and ions: Mg2+ (10 mM used in assay conditions) [Escherichia coli, Leptospira interrogans]
Activators (+): kappa-casein (the enzyme exhibits a weak ATPase activity that is stimulated about 2fold by kappa-casein) [Leptospira interrogans]; kappa-casein (the enzyme exhibits a weak ATPase activity that is stimulated about 4fold by kappa-casein) [Escherichia coli]; aggregated glucose-6-phosphate dehydrogenase does not significantly affect the ATPase activity of the enzyme [Escherichia coli, Leptospira interrogans]; poly-L-lysine (the enzyme exhibits a weak ATPase activity that is stimulated about 10fold by poly-L-lysine) [Escherichia coli]; poly-L-lysine (the enzyme exhibits a weak ATPase activity that is stimulated about 5fold by poly-L-lysine) [Leptospira interrogans]
Function: physiological function (the enzyme's importance during infection is due to its role as a molecular chaperone involved in reactivation of protein aggregates) [Escherichia coli, Leptospira interrogans]
Subunits: x * 100000, SDS-PAGE [Leptospira interrogans]
Thermal stability: 67 °C (melting temperature) [Leptospira interrogans]
Cloning: expressed in Escherichia coli BL21(DE3) cells [Escherichia coli, Leptospira interrogans]
Purification: Co-NTA agarose column chromatography and Superdex S200 gel filtration [Escherichia coli, Leptospira interrogans]

Fernandez-Higuero, J.A.; Aguado, A.; Perales-Calvo, J.; Moro, F.; Muga, A. Activation of the DnaK-ClpB complex is regulated by the properties of the bound substrate (2018), Sci. Rep., 8, 5796 .
Organisms: Escherichia coli
Natural substrates and products: ATP + H2O -> ADP + phosphate
Substrates and products: ATP + H2O + aggregated alpha-casein -> ADP + phosphate + activated alpha-casein; ATP + H2O + aggregated glucose-6-phosphate dehydrogenase -> ADP + phosphate + activated glucose-6-phosphate dehydrogenase; ATP + H2O + aggregated RepE -> ADP + phosphate + activated RepE; functional coupling of both chaperones ClpB and DnaK depends on specific properties of the client protein they interact with
Metals and ions: Mg2+ (20 mM used in assay conditions)
Activators (+): aggregated alpha-casein; aggregated glucose-6-phosphate dehydrogenase; aggregated RepE; aggregates of carboxymethylated alpha-lactalbumin, fluorescein-CALLQSRLLLSAPRRAAATAR, NRLLLTG, and tryptic fragments of casein smaller than 10 kDa fail to stimulate the DnaK-ClpB complex activity
Function: metabolism (ClpB interacts differently with DnaK in the presence of aggregates or small peptides, displaying a higher affinity for aggregate-bound DnaK. DnaK-ClpB collaboration requires the coupled ATPase-dependent remodeling activities of both chaperones)
Variants: D526A (the DnaK mutant is unable to render a stimulated bichaperone complex with ClpB and doe s not reactivate glucose-6-phosphate dehydrogenase aggregates); E274A/E678A (inactive ClpB mutant); K70A (the DnaK mutant shows impaired ATP hydrolysis activity); T199A (the DnaK mutant shows impaired ATP hydrolysis activity)

Kedzierska-Mieszkowska, S.; Zolkiewski, M. Hsp100 molecular chaperone ClpB and its role invirulence of bacterial pathogens (2021), Int. J. Mol. Sci., 22, 5319.
Organisms: Ehrlichia chaffeensis, Ehrlichia chaffeensis Arkansas, Ehrlichia chaffeensis ATCC CRL-10679, Enterococcus faecalis, Enterococcus faecalis ATCC 700802, Escherichia coli, Escherichia coli K12, Francisella tularensis, Leptospira interrogans, Listeria monocytogenes, no ClpB activity in Homo sapiens, Staphylococcus aureus, Mycobacterium tuberculosis, Mycobacterium tuberculosis ATCC 25618, Mycobacterium tuberculosis H37Rv, Mycoplasmoides pneumoniae, Porphyromonas gingivalis, Salmonella enterica subsp. enterica serovar Typhimurium, Salmonella enterica subsp. enterica serovar Typhimurium ATCC 700720, Salmonella enterica subsp. enterica serovar Typhimurium SGSC1412
Natural substrates and products: ATP + H2O -> ADP + phosphate [Enterococcus faecalis, Francisella tularensis, Leptospira interrogans, Listeria monocytogenes, Mycobacterium tuberculosis, Mycoplasmoides pneumoniae, Porphyromonas gingivalis, Staphylococcus aureus, Salmonella enterica subsp. enterica serovar Typhimurium, Escherichia coli, Ehrlichia chaffeensis, Mycobacterium tuberculosis H37Rv, Enterococcus faecalis ATCC 700802, Mycobacterium tuberculosis ATCC 25618, Salmonella enterica subsp. enterica serovar Typhimurium ATCC 700720, Escherichia coli K12, Salmonella enterica subsp. enterica serovar Typhimurium SGSC1412, Ehrlichia chaffeensis ATCC CRL-10679, Ehrlichia chaffeensis Arkansas]
Substrates and products: structure and reaction mechanism of ClpB, overview [Enterococcus faecalis, Francisella tularensis, Leptospira interrogans, Listeria monocytogenes, Mycobacterium tuberculosis, Mycoplasmoides pneumoniae, Porphyromonas gingivalis, Staphylococcus aureus, Salmonella enterica subsp. enterica serovar Typhimurium, Escherichia coli, Ehrlichia chaffeensis, Mycobacterium tuberculosis H37Rv, Enterococcus faecalis ATCC 700802, Mycobacterium tuberculosis ATCC 25618, Salmonella enterica subsp. enterica serovar Typhimurium ATCC 700720, Escherichia coli K12, Salmonella enterica subsp. enterica serovar Typhimurium SGSC1412, Ehrlichia chaffeensis ATCC CRL-10679, Ehrlichia chaffeensis Arkansas]
Metals and ions: Mg2+ (required) [Ehrlichia chaffeensis, Enterococcus faecalis, Escherichia coli, Francisella tularensis, Leptospira interrogans, Listeria monocytogenes, Mycobacterium tuberculosis, Mycoplasmoides pneumoniae, Porphyromonas gingivalis, Salmonella enterica subsp. enterica serovar Typhimurium, Staphylococcus aureus]
Function: evolution (the molecular chaperone ClpB belongs to the Hsp100/Clp subfamily of the AAA+ ATPases) [Enterococcus faecalis, Francisella tularensis, Leptospira interrogans, Listeria monocytogenes, Mycobacterium tuberculosis, Mycoplasmoides pneumoniae, Porphyromonas gingivalis, Staphylococcus aureus, Salmonella enterica subsp. enterica serovar Typhimurium, Escherichia coli, Ehrlichia chaffeensis]; metabolism (cooperation of ClpB and DnaK during aggregate reactivation) [Enterococcus faecalis, Francisella tularensis, Leptospira interrogans, Listeria monocytogenes, Mycobacterium tuberculosis, Mycoplasmoides pneumoniae, Porphyromonas gingivalis, Staphylococcus aureus, Salmonella enterica subsp. enterica serovar Typhimurium, Escherichia coli, Ehrlichia chaffeensis]; physiological function (chaperone ClpB has a biological function in selected bacterial pathogens, causing a variety of human infectious diseases, including zoonoses. ClpB disaggregates and reactivates aggregated cellular proteins. ClpB's protein disaggregation activity supports the survival of pathogenic bacteria under host-induced stresses (e.g., high temperature and oxidative stress), which allows them to rapidly adapt to the human host and establish infection) [Enterococcus faecalis, Leptospira interrogans, Listeria monocytogenes, Mycobacterium tuberculosis, Mycoplasmoides pneumoniae, Salmonella enterica subsp. enterica serovar Typhimurium, Escherichia coli, Ehrlichia chaffeensis]; physiological function (chaperone ClpB has a biological function in selected bacterial pathogens, causing a variety of human infectious diseases, including zoonoses. ClpB disaggregates and reactivates aggregated cellular proteins. ClpB's protein disaggregation activity supports the survival of pathogenic bacteria under host-induced stresses (e.g., high temperature and oxidative stress), which allows them to rapidly adapt to the human host and establish infection. ClpB is required for survival under stress conditions and intracellular proliferation in in vitro and in vivo models) [Francisella tularensis, Porphyromonas gingivalis, Staphylococcus aureus]
Subunits: hexamer (ClpB forms ring-shaped hexamers in the presence of ATP with a narrow central channel (pore), wide enough to accommodate extended unfolded polypeptides, structural organization of the ClpB monomer, overview. Four domains are indicated: N-terminal domain (NTD), two nucleotide-binding domains (NBD-1 and NBD-2), and middle domain (MD). Each NBD contains the characteristic AAA+ motifs: Walker A (GX4GKT/S), Walker B (Hy2DE), sensor-1 (S-1), sensor-2 (S-2, GAR), and the arginine fingers) [Enterococcus faecalis, Francisella tularensis, Leptospira interrogans, Listeria monocytogenes, Mycobacterium tuberculosis, Mycoplasmoides pneumoniae, Porphyromonas gingivalis, Staphylococcus aureus, Salmonella enterica subsp. enterica serovar Typhimurium, Escherichia coli, Ehrlichia chaffeensis]
Application: drug development (ClpB is not found in human cells, and is thus an attractive target for antimicrobial therapies in combating bacterial infections) [Enterococcus faecalis, Francisella tularensis, Leptospira interrogans, Listeria monocytogenes, Mycobacterium tuberculosis, Mycoplasmoides pneumoniae, Porphyromonas gingivalis, Staphylococcus aureus, Salmonella enterica subsp. enterica serovar Typhimurium, Escherichia coli, Ehrlichia chaffeensis]

Enzyme: EC 3.6.4.10: non-chaperonin molecular chaperone ATPase.
Krajewska 2018, Protein: serovar Copenhageni [Leptospira interrogans, Leptospira interrogans B42]
Krajewska 2018, Names used: ClpB [Leptospira interrogans]
Yokoyama 2015b, Names used: 90-kDa heat shock protein [Schizosaccharomyces pombe, Synechococcus elongatus]; Hsp90 [Schizosaccharomyces pombe, Synechococcus elongatus]; HtpG [Synechococcus elongatus]
Xu 2016, Names used: ATP-dependent foldase; BiP; endoplasmic reticulum chaperone; Kar2 (ATPase domain of BiP)
Cabrera 2019, Names used: Hsc70; HspA8
Dutkiewicz 2017, Names used: heat shock protein 70; Hsp70; Ssq1
Schulze 2016, Protein: HSP82 (P02829)
Schulze 2016, Names used: 90-kDa heat shock protein; Hsp90
Goloubinoff 2018, Names used: ATPase chaperone; DnaK; GroEl; Hsp60; Hsp70
Mercier 2019, Names used: 90 kDa heat shock protein; Hsp82p; Hsp90
Krajewska 2017, Names used: AAA+ chaperone [Escherichia coli, Leptospira interrogans]; ClpB [Escherichia coli, Leptospira interrogans]; molecular chaperone [Escherichia coli, Leptospira interrogans]
Fernandez-Higuero 2018, Names used: ClpB; disaggregase; DnaK; Hsp70
Kedzierska-Mieszkowska 2021, Protein: clpB (Q2GH96) [Ehrlichia chaffeensis, Ehrlichia chaffeensis Arkansas, Ehrlichia chaffeensis ATCC CRL-10679]; clpB (Q831Y7) [Enterococcus faecalis, Enterococcus faecalis ATCC 700802]; clpB (P63284) [Escherichia coli, Escherichia coli K12]; A0A6I4RTM2 [Francisella tularensis]; clpB (P9WPD1) [Mycobacterium tuberculosis, Mycobacterium tuberculosis ATCC 25618, Mycobacterium tuberculosis H37Rv]; A0AAV5N8R9 (Mycoplasma pneumoniae) [Mycoplasmoides pneumoniae]; Bacteroides gingivalis [Porphyromonas gingivalis]; clpB (Q7CQ01) [Salmonella enterica subsp. enterica serovar Typhimurium, Salmonella enterica subsp. enterica serovar Typhimurium ATCC 700720, Salmonella enterica subsp. enterica serovar Typhimurium SGSC1412]
Kedzierska-Mieszkowska 2021, Names used: AAA+ ATPase [Enterococcus faecalis, Francisella tularensis, Leptospira interrogans, Listeria monocytogenes, Mycobacterium tuberculosis, Mycoplasmoides pneumoniae, Porphyromonas gingivalis, Staphylococcus aureus, Salmonella enterica subsp. enterica serovar Typhimurium, Escherichia coli, Ehrlichia chaffeensis]; ATP-dependent chaperone ClpB (UniProt) [Mycoplasmoides pneumoniae]; chaperone protein ClpB (SwissProt) [Enterococcus faecalis, Mycobacterium tuberculosis, Salmonella enterica subsp. enterica serovar Typhimurium]; chaperone protein ClpB (UniProt) [Francisella tularensis, Leptospira interrogans, Listeria monocytogenes, Porphyromonas gingivalis, Staphylococcus aureus, Escherichia coli, Ehrlichia chaffeensis]; ClpB [Enterococcus faecalis, Francisella tularensis, Leptospira interrogans, Listeria monocytogenes, Mycobacterium tuberculosis, Mycoplasmoides pneumoniae, Porphyromonas gingivalis, Staphylococcus aureus, Salmonella enterica subsp. enterica serovar Typhimurium, Escherichia coli, Ehrlichia chaffeensis]; Hsp100 molecular chaperone ClpB [Enterococcus faecalis, Francisella tularensis, Leptospira interrogans, Listeria monocytogenes, Mycobacterium tuberculosis, Mycoplasmoides pneumoniae, Porphyromonas gingivalis, Staphylococcus aureus, Salmonella enterica subsp. enterica serovar Typhimurium, Escherichia coli, Ehrlichia chaffeensis]